Relations of Homo sapiens PET117 in Comparative Toxicogenomics Database, through Pathway Commons

PET117 is affected by Silver [PMID 26014281]; benzo[a]pyrene [PMID 27901495]; carbamazepine [PMID 25979313]; cyclosporin A [PMID 25562108]; ozone [PMID 35430440]; p-chloromercuribenzoic acid [PMID 26272509]; trichostatin A [PMID 28542535]; urethane [PMID 28818685]; valproic acid [PMID 23179753, 25979313, 26272509].